A KEGG ortholog group

[Reactions catalysed]
* 2-Oxoglutaramate + H2O <=> 2-Oxoglutarate + Ammonia (R00269)

[Pathways]
* Alanine, aspartate and glutamate metabolism (map00250)
* Metabolic pathways (map01100)

[Functional classification]
* Enzymes > 3. Hydrolases > 3.5  Acting on carbon-nitrogen bonds, other than peptide bonds > 3.5.1  In linear amides > 3.5.1.111  this ortholog

This ortholog is 2-oxoglutaramate amidase.
KEGG ortholog K08590
Symbol: nit
EC: 3.5.1.111

[Cross-references]
* COG: COG0388

[References]
* Cobzaru C et al. Homologous gene clusters of nicotine catabolism, including a new omega-amidase for alpha-ketoglutaramate, in species of three genera of Gram-positive bacteria. Res Microbiol 162:285-91 (2011) doi:10.1016/j.resmic.2011.01.001
